cheA
Escherichia coli, iPTMnet

Note: the organism is that of the substrates

Substrates (phosphorylation sites) (1):
- cheA (chemotaxis protein CheA): H48 (UniProt); PMID 2832069
